MNXR164009: reaction in the MetaNetX namespace

Reaction: FADH2 + 3 H(+) + 2-(3-{3-[(1E)-prop-1-en-1-yl]oxiran-2-yl}oxiran-2-yl)-5,6-dihydro-1H-pyridin-2-ol = FAD + (1S,2Z)-5-amino-1-(3-{3-[(1E)-prop-1-en-1-yl]oxiran-2-yl}oxiran-2-yl)pent-2-en-1-ol
Mass and charge balanced.
Compounds:
- FADH2 (MNXM1105762; chebi:58307), C27H33N9O15P2, charge -2, SMILES CC1=CC2=C(C=C1C)N(C[C@H](O)[C@H](O)[C@H](O)COP(=O)([O-])OP(=O)([O-])OC[C@H]1O[C@@H](N3C=NC4=C3N=CN=C4N)[C@H](O)[C@@H]1O)C1=C(N2)C(=O)NC(=O)N1
- H(+) (MNXM1; mnx:PROTON), H, charge 1, SMILES [H+]
- 2-(3-{3-[(1E)-prop-1-en-1-yl]oxiran-2-yl}oxiran-2-yl)-5,6-dihydro-1H-pyridin-2-ol (MNXM818438; metacycM:CPD-19928), C12H17NO3, charge 0, SMILES C/C=C/C1OC1C1OC1C1(O)C=CCCN1
- FAD (MNXM1364149; chebi:57692), C27H33N9O15P2, charge 0, SMILES CC1=CC2=C(C=C1C)N(C[C@H](O)[C@H](O)[C@H](O)COP(=O)(O)OP(=O)(O)OC[C@H]1O[C@@H](N3C=NC4=C3N=CN=C4N)[C@H](O)[C@@H]1O)C1=NC(=O)NC(=O)C1=N2
- (1S,2Z)-5-amino-1-(3-{3-[(1E)-prop-1-en-1-yl]oxiran-2-yl}oxiran-2-yl)pent-2-en-1-ol (MNXM818439; metacycM:CPD-19929), C12H20NO3, charge 1, SMILES C/C=C/C1OC1C1OC1[C@@H](O)/C=C\CC[NH3+]

The same reaction in each source database:
- MetaCyc RXN-18634: (1S,2Z)-5-amino-1-(3-{3-[(1E)-prop-1-en-1-yl]oxiran-2-yl}oxiran-2-yl)pent-2-en-1-ol + FAD => 2-(3-{3-[(1E)-prop-1-en-1-yl]oxiran-2-yl}oxiran-2-yl)-5,6-dihydro-1H-pyridin-2-ol + FADH2
- ModelSEED rxn47057: FAD + (1S,2Z)-5-amino-1-(3-{3-[(1E)-prop-1-en-1-yl]oxiran-2-yl}oxiran-2-yl)pent-2-en-1-ol = FADH2 + 2-(3-{3-[(1E)-prop-1-en-1-yl]oxiran-2-yl}oxiran-2-yl)-5,6-dihydro-1H-pyridin-2-ol
